Fatty acid biosynthesis in Chlamydia pneumoniae (Chlamydophila pneumoniae)

Class: Lipid metabolism

Member: Biotin carboxyl carrier protein of acetyl-CoA carboxylase, gene accB (CPn_0183), UniProt Q9Z901
  Function: This protein is a component of the acetyl coenzyme A carboxylase complex; first, biotin carboxylase catalyzes the carboxylation of the carrier protein and then the transcarboxylase transfers the carboxyl group to form malonyl-CoA.
Member: Acyl carrier protein, gene acpP (CPn_0295), UniProt Q9Z8P3
  Location: Cytoplasm
  Function: Carrier of the growing fatty acid chain in fatty acid biosynthesis.
  Evidence for the pathway: by sequence model
Member: 3-oxoacyl-[acyl-carrier-protein] reductase FabG, gene fabG (CPn_0296), UniProt Q9Z8P2, EC 1.1.1.100
  a (3R)-hydroxyacyl-[ACP] + NADP(+) = a 3-oxoacyl-[ACP] + NADPH + H(+) [RHEA:17397]
  Function: Catalyzes the NADPH-dependent reduction of beta-ketoacyl-ACP substrates to beta-hydroxyacyl-ACP products, the first reductive step in the elongation cycle of fatty acid biosynthesis.
Member: Beta-ketoacyl-[acyl-carrier-protein] synthase III, gene fabH (CPn_0298), UniProt Q9Z8P0, EC 2.3.1.180
  malonyl-[ACP] + acetyl-CoA + H(+) = 3-oxobutanoyl-[ACP] + CO2 + CoA [RHEA:12080]
  Location: Cytoplasm
  Function: Catalyzes the condensation reaction of fatty acid synthesis by the addition to an acyl acceptor of two carbons from malonyl-ACP. Catalyzes the first condensation reaction which initiates fatty acid synthesis and may therefore play a role in governing the total rate of fatty acid production. Possesses both acetoacetyl-ACP synthase and acetyl transacylase activities. Its substrate specificity determines the biosynthesis of branched-chain and/or straight-chain of fatty acids.
  Evidence for the pathway: by sequence model
